Organisms with evidence: Homo sapiens, Rattus norvegicus
Source: MetaCyc

Steps:
1. 7-dehydrocholesterol + UV light => pre-vitamin D3 (spontaneous)
2. pre-vitamin D3 + heat => vitamin D3 (spontaneous)
3. vitamin D3 + a reduced [NADPH-hemoprotein reductase] + oxygen => calcidiol + an oxidized [NADPH-hemoprotein reductase] + H2O (EC 1.14.14.24)
   enzyme: vitamin D 25-hydroxylase [Homo sapiens], encoded by CYP2R1 (Q6VVX0); located in endoplasmic reticulum membrane
4. calcidiol + 2 reduced  adrenodoxin + oxygen + 2 H+ => calcitriol + 2 oxidized adrenodoxin + H2O (EC 1.14.15.18)
   enzyme: 25-hydroxyvitamin D3 1α-hydroxylase [Rattus norvegicus], encoded by Cyp27b1 (O35132); inhibited by carbon monoxide, metyrapone

Genes (2): CYP2R1, Cyp27b1

This is the pathway vitamin D3 biosynthesis

Identifier: PWY-6076
Synonyms: vitamin D3 biosynthesis,1,25-dihydroxyvitamin D3 biosynthesis; vitamin D biosynthesis
Pathway class: Hormone, Neurotransmitter, and Signaling Molecule Biosynthesis; Vitamin Biosynthesis
Expected taxonomic range: Vertebrata
Key reactions: 25-hydroxyvitamin D3 1alpha-hydroxylase
